One subsystem of Published model iRS1563, a genome-scale metabolic model of Zea mays: 1 reaction and 1 gene.
The model file names no subsystems; reactions are grouped by the subsystem or pathway that their identifiers have in BiGG, VMH, KEGG or MetaCyc, so a group may be only a fragment of its pathway.

1. rxn03872
   H2O + 6-Oxo-2-hydroxycyclohexane-1-carboxyl-CoA → H+ + 3-Hydroxypimeloyl-CoA  (cytoplasm)
   Genes: LOC103644157 [GRMZM2G141473]

Subsystem: anaerobic aromatic compound degradation (Thauera aromatica)